Organism: Homo sapiens

Steps, following the curated links (steps without a link are placed after those that make their inputs):

1. Activated FGFR4 mutants phosphorylate PLCG1
Reaction: Activated FGFR4 mutants:PLCG1 [plasma membrane] + 4 ATP [cytosol] => Activated FGFR4 mutants:p-4Y-PLCG1 [plasma membrane] + 4 ADP [cytosol]
Catalysed by: Activated FGFR4 mutants:PLCG1 [plasma membrane], protein tyrosine kinase activity (EC 2.7.10.2)
By analogy with the wild-type pathway, PLC-gamma is presumed to be phosphorylated by activated FGFR mutants, resulting in PLC-gamma activation, stimulation of phosphatidyl inositol hydrolysis and generation of two second messengers, diacylglycerol and inositol (1,4,5) P3.
Where:
  Activated FGFR4 mutants:PLCG1 = complex of PIP3, Activated FGFR4 mutants, PLCG1
  PIP3 = 1-phosphatidyl-1D-myo-inositol 3,4,5-trisphosphate(7-)
  Activated FGFR4 mutants = any of Activated FGFR4 enhanced kinase mutants, Activated FGFR4 Y367C mutant
  Activated FGFR4 enhanced kinase mutants = any of activated FGFR4 N535K mutant, activated FGFR4 V550E mutant, activated FGFR4 N535D mutant, activated FGFR4 V550L mutant
  activated FGFR4 N535K mutant = complex of 2 p-5Y-FGFR4 N535K
  p-5Y-FGFR4 N535K: with O4'-phospho-L-tyrosine at 642, O4'-phospho-L-tyrosine at 643, O4'-phospho-L-tyrosine at 719, O4'-phospho-L-tyrosine at 754, O4'-phospho-L-tyrosine at 764
  activated FGFR4 V550E mutant = complex of 2 p-5Y-FGFR4 V550E
  p-5Y-FGFR4 V550E: with O4'-phospho-L-tyrosine at 642, O4'-phospho-L-tyrosine at 643, O4'-phospho-L-tyrosine at 719, O4'-phospho-L-tyrosine at 754, O4'-phospho-L-tyrosine at 764
  activated FGFR4 N535D mutant = complex of 2 p-5Y-FGFR4 N535D
  p-5Y-FGFR4 N535D: with O4'-phospho-L-tyrosine at 642, O4'-phospho-L-tyrosine at 643, O4'-phospho-L-tyrosine at 719, O4'-phospho-L-tyrosine at 754, O4'-phospho-L-tyrosine at 764
  activated FGFR4 V550L mutant = complex of 2 p-5Y-FGFR4 V550L
  p-5Y-FGFR4 V550L: with O4'-phospho-L-tyrosine at 642, O4'-phospho-L-tyrosine at 643, O4'-phospho-L-tyrosine at 719, O4'-phospho-L-tyrosine at 754, O4'-phospho-L-tyrosine at 764
  Activated FGFR4 Y367C mutant = complex of 2 p5Y-FGFR4 Y367C mutant
  p5Y-FGFR4 Y367C mutant: with O4'-phospho-L-tyrosine at 642, O4'-phospho-L-tyrosine at 643, O4'-phospho-L-tyrosine at 719, O4'-phospho-L-tyrosine at 754, O4'-phospho-L-tyrosine at 764
  Activated FGFR4 mutants:p-4Y-PLCG1 = complex of Activated FGFR4 mutants, p-PLCG1
  p-PLCG1: with O4'-phospho-L-tyrosine at 472, O4'-phospho-L-tyrosine at 771, O4'-phospho-L-tyrosine at 783, O4'-phospho-L-tyrosine at 1253
Evidence (PubMed): 10579907
Leads to: step 2

2. p-4Y-PLCG1 dissociates from activated FGFR4 mutants
Reaction: Activated FGFR4 mutants:p-4Y-PLCG1 => Activated FGFR4 mutants + p-PLCG1
Compartment: plasma membrane
Dissociation from the activated receptor quickly follows phosphorylation of PLC-gamma. Phosphorylated PLC-gamma catalyzes the hydrolysis of phosphatidylinositol(4, 5)bisphosphate to generate two second messengers, diacylglycerol and inositol (1,4,5) triphosphate.
Evidence (PubMed): 10579907

3. Activated FGFR4 mutants bind FRS2
Reaction: FRS2 + Activated FGFR4 mutants => Activated FGFR4 mutants:FRS2
Compartment: plasma membrane
After activation, FGFR mutants are presumed to recruit FRS2 (also known as FRS2alpha). This has been demonstrated in some cases (see for instance Ahmed, 2008; Weiss, 2010; Dutt, 2008; Dutt, 2011; Cha, 2009; Qing, 2009; Bai, 2010 ) and is inferred to occur in others by analogy with the wild-type receptor.
Where:
  Activated FGFR4 mutants:FRS2 = complex of FRS2, Activated FGFR4 mutants
Evidence (PubMed): 21160078, 19381019, 20709759, 21666749, 18373495, 18552176, 19103595

4. Activated FGFR4 mutants phosphorylate FRS2
Reaction: Activated FGFR4 mutants:FRS2 [plasma membrane] + 6 ATP [cytosol] => 6 ADP [cytosol] + Activated FGFR4 mutants:p-FRS2 [plasma membrane]
Catalysed by: Activated FGFR4 mutants:FRS2 [plasma membrane], protein tyrosine kinase activity (EC 2.7.10.2)
After recruitment to activated FGFR mutants, FRS2 is believed to be phosphorylated, potentially on all 6 of the tyrosines phosphorylated by wild-type FGFRs. Phosphorylation of FRS2 by FGFR has been demonstrated in some cases (see for instance Qing, 2009; Bai, 2010; Ahmed, 2008; Raffioni, 1998) and is inferred to occur in others based on activation of downstream signaling modules (reviewed in Wesche, 2011; Turner and Grose, 2010).
Where:
  Activated FGFR4 mutants:p-FRS2 = complex of Activated FGFR4 mutants, p-6Y-FRS2(1-508)
  p-6Y-FRS2(1-508): with O4'-phospho-L-tyrosine at 436, O4'-phospho-L-tyrosine at 196, O4'-phospho-L-tyrosine at 306, O4'-phospho-L-tyrosine at 349, O4'-phospho-L-tyrosine at 392, O4'-phospho-L-tyrosine at 471
Evidence (PubMed): 19381019, 21711248, 20709759, 21666749, 17505008, 18373495, 20094046, 9857065

5. Activated FGFR4 mutants:p-FRS2 binds GRB2:GAB1:PIK3R1
Reaction: GRB2:GAB1:PIK3R1 [cytosol] + Activated FGFR4 mutants:p-FRS2 [plasma membrane] => Activated FGFR4 mutants:p-FRS2:GRB2:GAB1:PIK3R1 [plasma membrane]
FGFR1-amplified cells derived from lung cancer patients show phosphorylation of AKT and S6, demonstrating the activation of the PI3K signaling pathway in these lines. Inhibition of FGFR1 phosphorylation by treatment with the in vitro reagent PD173074 did not abrogate the phosphorylation of these substrates, however, indicating that the PI3K pathway is not the major signaling pathway activated by amplified FGFR1 (Weiss, 2010; Dutt, 2011). Activation of the PI3K pathway has also been demonstrated downstream of other FGFR mutants (see for instance, Agazie, 2003; Kunii, 2008, Takeda, 2007; Byron, 2008; Demiroglu, 2001; Guasch, 2001; Chen, 2004); however not all mutants activate the PI3K pathway to the same extent and in the case of the rhabdomyosarcoma FGFR4 mutants K535 and E550, phosphorylation of AKT is actually reduced compared to wild-type signaling (Taylor, 2009).
Where:
  GRB2:GAB1:PIK3R1 = complex of GRB2:GAB1, PIK3R1
  GRB2:GAB1 = complex of GAB1, GRB2-1
  Activated FGFR4 mutants:p-FRS2:GRB2:GAB1:PIK3R1 = complex of GRB2:GAB1:PIK3R1, Activated FGFR4 mutants:p-FRS2
Evidence (PubMed): 21160078, 21666749, 18381441, 17505008, 14534538, 11689702, 19809159, 15448205, 18757403, 11739186

6. Activated FGFR4 mutants:p-FRS2:GRB2:GAB1:PIK3R1 binds PIK3CA
Reaction: Activated FGFR4 mutants:p-FRS2:GRB2:GAB1:PIK3R1 [plasma membrane] + PIK3CA [cytosol] => Activated FGFR4 mutants:p-FRS2:GRB2:GAB1:PI3K [plasma membrane]
Activation of the PI3K pathway has been demonstrated downstream of a number of FGFR mutants (reviewed in Wesche, 2001; see for instance, Agazie, 2003; Kunii, 2008; Takeda, 2007; Chen, 2004; Demiroglu, 2001; Guasch, 2001; Byron, 2008), and is presumed to occur in a manner analogous to the wild-type receptor.
Where:
  Activated FGFR4 mutants:p-FRS2:GRB2:GAB1:PI3K = complex of Activated FGFR4 mutants:p-FRS2:GRB2:GAB1:PIK3R1, PIK3CA
Evidence (PubMed): 21711248, 17505008, 14534538, 11689702, 18757403, 15448205, 11739186

7. Activated FGFR4 mutant-associated PI3K phosphorylates PIP2 to PIP3
Reaction: PIP2 [plasma membrane] + ATP [cytosol] => PIP3 [plasma membrane] + ADP [cytosol]
Catalysed by: Activated FGFR4 mutants:p-FRS2:GRB2:GAB1:PI3K [plasma membrane], 1-phosphatidylinositol-4,5-bisphosphate 3-kinase activity (active unit: PIK3CA) (EC 2.7.1.153)
Once recruited to the activated receptor, PI3K phosphorylates PIP2 to PIP3, leading to activation of AKT signaling. PI3K signaling has been demonstrated in ZMYM2-, FOP- and BCR-FGFR1 fusions (Chen, 2004; Demiroglu, 2001; Guasch, 2001), as well as downstream of a number of other FGFR mutants (see for instance, Byron, 2008; Kunii, 2008; Agazie, 2003; Takeda, 2007).
Where:
  PIP2 = 1-phosphatidyl-1D-myo-inositol 4,5-bisphosphate(5-)
Evidence (PubMed): 18381441, 17505008, 14534538, 11689702, 18757403, 15448205, 11739186

8. Activated FGFR4 mutants bind PLCG1
Reaction: PIP3 + Activated FGFR4 mutants + PLCG1 => Activated FGFR4 mutants:PLCG1
Compartment: plasma membrane
Although it has not been rigourously established, there is some evidence that PLC-gamma signaling may be activated after autophosphorylation of some FGFR mutants, analagous to the wild type receptor (see for instance, Hart, 2000; Chen, 2005; Cha, 2008; di Martino, 2009; Gartside, 2009; Cross, 2000; Hatch, 2006). The extent to which each of the mutants activates this pathway and to which proliferation and tumorigenesis relies on PLC-gamma dependent signaling, remains to be more firmly established.
Evidence (PubMed): 18337450, 19147536, 10918587, 16844695, 10652257, 16091734, 19749790

9. Activated FGFR4 mutants:p-FRS2 binds GRB2-SOS1
Reaction: GRB2-1:SOS1 [cytosol] + Activated FGFR4 mutants:p-FRS2 [plasma membrane] => FGFR4 mutants:p-FRS2:GRB2:SOS1 [plasma membrane]
Activation of FGFR mutants has in some cases been shown to result in phosphorylation of both FRS2 (also known as FRS2alpha) and ERK1/2, suggesting activation of the MAPK pathway through wild-type like recruitment of the GRB2-SOS1 complex (reviewed in Wesche, 2011; see for instance, Weiss, 2010; Dutt, 2011; Raffioni, 1998; Hart, 2000).
Where:
  GRB2-1:SOS1 = complex of GRB2-1, SOS1
  FGFR4 mutants:p-FRS2:GRB2:SOS1 = complex of GRB2-1:SOS1, Activated FGFR4 mutants:p-FRS2
Evidence (PubMed): 21160078, 21711248, 21666749, 10918587, 9857065

10. Activated FGFR4 mutants:p-FRS2:GRB2:SOS1 activates RAS nucleotide exchange
Reaction: p21 RAS:GDP [plasma membrane] + GTP [cytosol] => GDP [cytosol] + p21 RAS:GTP [plasma membrane]
Catalysed by: FGFR4 mutants:p-FRS2:GRB2:SOS1 [plasma membrane], guanyl-nucleotide exchange factor activity
Activation of Erk1/2 downstream of FGFR mutants suggests that, as is the case for WT FGFR, FGFR mutant-associated SOS1 activates RAS nucleotide exchange from the inactive GDP-bound to the active GTP-bound state (see for instance, Weiss, 2010; Dutt, 2011; Raffioni, 1998; Cha, 2009; Hart, 2000; Turner, 2010; Kunii, 2008; Byron, 2008; Roidl, 2010; Chesi, 2001; Ronchetti, 2001; reviewed in Wesche, 2011).
Where:
  p21 RAS:GDP = complex of GDP, mature p21 RAS
  mature p21 RAS = any of S-Farn-Me-PalmS KRAS4A, S-Farn-Me PalmS NRAS, S-Farn-Me-2xPalmS HRAS, S-Farn-Me KRAS4B
  S-Farn-Me-PalmS KRAS4A: with S-farnesyl-L-cysteine methyl ester at 186, S-palmitoyl-L-cysteine at 180
  S-Farn-Me PalmS NRAS: with S-farnesyl-L-cysteine methyl ester at 186, S-palmitoyl-L-cysteine at 181
  S-Farn-Me-2xPalmS HRAS: with S-farnesyl-L-cysteine methyl ester at 186, S-palmitoyl-L-cysteine at 181, S-palmitoyl-L-cysteine at 184
  S-Farn-Me KRAS4B: with S-farnesyl-L-cysteine methyl ester at 185
  p21 RAS:GTP = complex of GTP, mature p21 RAS
Evidence (PubMed): 11157491, 21160078, 21711248, 21666749, 18381441, 19946327, 18757403, 11429702, 20179196, 9857065, 19103595

Members (sub-pathways included) (11): FGFR4, FRS2, GAB1, GRB2, HRAS, KRAS, NRAS, PIK3CA, PIK3R1, PLCG1, SOS1

These steps make up the pathway: Signaling by FGFR4 in disease
Reactome R-HSA-5655291

Parent pathway: Signaling by FGFR in disease
Sub-pathways:
- FGFR4 mutant receptor activation

FGFR4 is perhaps the least well studied of the FGF receptors, and unlike the case for the other FGFR genes, mutations in FGFR4 are not known to be associated with any developmental disorders. Recently, however, somatically arising mutations in the FGFR4 coding sequence have begun to be identified in some cancers. 8% of rhabdomyosarcomas have activating mutations in the kinase domain of FGFR4. Two of these mutations - N535K (paralogous to the FGFR2 N550K allele found in endometrial cancers) and V550E - have been shown to support the oncogenic transformation of NIH 3T3 cells (Taylor, 2009). An FGFR4 Y367C mutation has also been identified in breast cancers (Ruhe, 2007; Roidl, 2010); mutations of paralogous residues in FGFR2 and FGFR3 are associated with both skeletal dysplasias and the development of diverse cancers (Pollock, 2007; Ruhe, 2007; Rousseau, 1996; Chesi, 1997, 2001).
Finally, a SNP at position 388 of FGFR4 is associated with aggressive disease development. Expression of the G388R allele in breast, colorectal and prostate cancers is correlated with rapid progression times and increased rates of recurrence and metastasis (Bange, 2002; Spinola, 2005; Wang, 2004).
Evidence (PubMed): 11157491, 16012724, 18056464, 19946327, 17525745, 15448004, 19809159, 8845844, 11830541, 9207791